Regulon: ZntR regulon
Species: Shewanella woodyi ATCC 51908
Database: RegPrecise 3
Biological process: Zinc resistance; Cadmium resistance
Effector: Zinc ion, (Zn2+); Cadmium, ion (Cd2+)
Regulator family: MerR
Regulator locus tag: Swoo_0297
Regulog: ZntR - Shewanellaceae
Regulator type: Transcription factor
Regulation mode: activator
Size: 2 genes in 1 operons
Method: comparative genomics reconstruction; positions are relative to the first gene's start codon

Regulated operons:
Operon zntR-PF03773
  Site: ACCTTGGATTTAACTCTAAGGT at -73 (score 7.1)
  zntR (Swoo_0297): Zinc resistance transcriptional regulator, MerR family
  PF03773 (Swoo_0298): Putative permease of unknown function DUF318
